IGKV1-16: pathway-derived functional interactions
Reactome functional interaction network. Organism: Homo sapiens.

- IGKV1-16 acts on [catalysis, same complex, shared input] VAV2, VAV3.
- IGKV1-16 acts on [catalysis] C2, C4A, C4B, GAB2, GRAP2, ITK, LAT, LAT2, LCP2, PRKCQ, RAC1, SHC1, TEC.
- IGKV1-16 acts on and is acted on by [activation, catalysis, same complex, shared input] C1QA, C1QB, C1QC.
- IGKV1-16 acts on and is acted on by [catalysis, same complex, shared input] BLNK, BTK, CD247, CD3G, CD79A, CD79B, FCGR1A, FCGR2A, FCGR3A, GRB2, IGHD, IGHG1, IGHG2, IGHG3, IGHG4, IGHM, IGHV, IGHV1-2, IGHV1-46, IGHV1-69, IGHV2-5, IGHV2-70, IGHV3-11, IGHV3-13, IGHV3-23, IGHV3-30, IGHV3-33, IGHV3-48, IGHV3-53, IGHV3-7, IGHV3-9, IGHV4-34, IGHV4-39, IGHV4-59, IGHV7-81, IGKC, NCK1, PLCG1, PLCG2, SH3KBP1, SOS1, VAV1.
- IGKV1-16 acts on and is acted on by [catalysis, shared input] IGKV1-12, IGKV1-17, IGKV1-33, IGKV1-39, IGKV1-5, IGKV1D-12, IGKV1D-16, IGKV2-29, IGKV2-30, IGKV2D-28, IGKV2D-30, IGKV2D-40, IGKV3-11, IGKV3-15, IGKV3-20, IGKV3D-20, IGKV4-1, IGKV5-2, IGLC1, IGLC2, IGLC3, IGLC6, IGLC7, IGLV, IGLV1-40, IGLV1-44, IGLV1-47, IGLV1-51, IGLV2-11, IGLV2-14, IGLV2-23, IGLV2-8, IGLV3-1, IGLV3-19, IGLV3-21, IGLV3-25, IGLV3-27, IGLV6-57, IGLV7-43, V1-11, V1-13, V1-16, V1-20, V1-3, V1-5, V1-7, V1-9, V2-11, V2-15, V2-17, V2-19, V2-8, V3-2, V3-3, V3-4, V4-1, V4-2, V4-6, V5-1, V5-4, V5-6.
- IGKV1-16 inhibits (-) and is acted on by [catalysis, inhibition, same complex] LYN.
- IGKV1-16 inhibits (-) and is acted on by [catalysis, inhibition] BLK, FYN.
- IGKV1-16 is acted on by [activation] CRP.
- IGKV1-16 is acted on by [catalysis, inhibition, same complex, shared input] SYK.
- IGKV1-16 is acted on by [catalysis] FGR, HCK, SRC, YES1.
- IGKV1-16 is functionally linked, without direction, to [same complex, same reaction, shared input] CD22, PTPN6.
- IGKV1-16 is functionally linked, without direction, to [same complex, shared input] CRK, DOCK1, ELMO1, ELMO2, FCAMR, FCER1A, FCER1G, FCGR2B, MS4A2, PIK3CA, PIK3CB, PIK3R1, PIK3R2, SERPING1.
- IGKV1-16 is functionally linked, without direction, to [same complex] AMBP, C1R, C1S, IGHA1, IGHA2, IGHE, JCHAIN.
- IGKV1-16 is functionally linked, without direction, to [shared input] ACTR2, ACTR3, ARPC1A, ARPC1B, ARPC2, ARPC3, ARPC4, ARPC5, MYH2, MYO1C.